A compound

## Properties
  Formula: C9H16O3
  Exact mass: 172.1099
  Mol weight: 172.22

## Reactions
  9(S)-HPOT <=> this compound + 3,6-Nonadienal (R07868)

## Pathways
  alpha-Linolenic acid metabolism (map00592)
  Biosynthesis of secondary metabolites (map01110)

## Classification
  Lipids > FA  Fatty acyls > FA01 Fatty Acids and Conjugates > FA0106 Oxo fatty acids

This compound is 9-Oxononanoic acid.
KEGG compound C16322

## Cross-references
  CAS: 2553-17-5
  PubChem: 47205630
  ChEBI: 78700
  LIPIDMAPS: LMFA01060160
  J-GLOBAL: J564.228K
